Organism: Streptococcus pneumoniae (strain JJA)

Sub-pathway: carbamoyl phosphate from bicarbonate
Step 1 of 1: Carbamoyl phosphate synthase large chain, gene carB (SPJ_1189), UniProt C1CEM9, EC 6.3.4.16, 6.3.5.5
  hydrogencarbonate + L-glutamine + 2 ATP + H2O = carbamoyl phosphate + L-glutamate + 2 ADP + phosphate + 2 H(+) [RHEA:18633]
  hydrogencarbonate + NH4(+) + 2 ATP = carbamoyl phosphate + 2 ADP + phosphate + 2 H(+) [RHEA:18029]
  Cofactors: Mg(2+), Mn(2+)
  Evidence for the pathway: by sequence model

Sub-pathway: L-arginine from L-ornithine and carbamoyl phosphate
Step 3 of 3: Argininosuccinate lyase, gene argH (SPJ_0138), UniProt C1CBS9, EC 4.3.2.1
  2-(N(omega)-L-arginino)succinate = fumarate + L-arginine [RHEA:24020]
  Location: Cytoplasm
  Evidence for the pathway: by sequence model

Pathway: L-arginine biosynthesis (amino-acid biosynthesis) in Streptococcus pneumoniae (strain JJA).
